Reaction: a cis-methoxy-C59-meroacyl-adenylate + 2-carboxyhexacosanoyl-CoA = 2-carboxyl-cerotoyl-pks13 + cis-methoxy-meroacyl-pks13 + CoA + AMP
Not balanced or not checked.
Compounds:
- a cis-methoxy-C59-meroacyl-adenylate (MNXM11196; metacycM:CPD1G-204), C69H127N5O9P, charge -1, SMILES CCCCCCCCCCCCCCCCCCC(C)C(CCCCCCCCCCCCCCCCC1CC1CCCCCCCCCCCCCCCCCC(=O)OP(=O)([O-])OC[C@H]1O[C@@H](N2C=NC3=C(N)N=CN=C32)[C@H](O)[C@@H]1O)OC
- 2-carboxyhexacosanoyl-CoA (MNXM5459; chebi:83578), C48H81N7O19P3S, charge -5, SMILES CCCCCCCCCCCCCCCCCCCCCCCCC(C(=O)[O-])C(=O)SCCNC(=O)CCNC(=O)[C@H](O)C(C)(C)COP(=O)([O-])OP(=O)([O-])OC[C@H]1O[C@@H](N2C=NC3=C2N=CN=C3N)[C@H](O)[C@@H]1OP(=O)([O-])[O-]
- 2-carboxyl-cerotoyl-pks13 (MNXM478731; seedM:cpd21913), C27H50O3*, charge -1, SMILES [*]C(=O)C(CCCCCCCCCCCCCCCCCCCCCCCC)C(=O)[O-]
- cis-methoxy-meroacyl-pks13 (MNXM499518; seedM:cpd28471), C59H115O2*, charge 0, SMILES [*]C(=O)CCCCCCCCCCCCCCCCCC1CC1CCCCCCCCCCCCCCCCC(OC)C(C)CCCCCCCCCCCCCCCCCC
- CoA (MNXM727276; chebi:57287), C21H32N7O16P3S, charge -4, SMILES CC(C)(COP(=O)([O-])OP(=O)([O-])OC[C@H]1O[C@@H](N2C=NC3=C2N=CN=C3N)[C@H](O)[C@@H]1OP(=O)([O-])[O-])[C@@H](O)C(=O)NCCC(=O)NCCS
- AMP (MNXM728294; chebi:456215), C10H12N5O7P, charge -2, SMILES NC1=NC=NC2=C1N=CN2[C@@H]1O[C@H](COP(=O)([O-])[O-])[C@@H](O)[C@H]1O

The same reaction in each source database:
- ModelSEED: H+ + CPD1G-204 + 2-carboxyl-cerotoyl-CoA = CoA + AMP + 2-carboxyl-cerotoyl-pks13 + cis-methoxy-meroacyl-pks13

Names: cis-methoxy-meroacyl-AMP transferase; RXN1G-98.c
EC numbers: 2.1.1.-
Source identifiers: ModelSEED rxn26725
MetaNetX MNXR177869
